Estrogens, Catechol
organism not stated, Comparative Toxicogenomics Database, MeSH D002393

Interactions in context:
- COMT protein results in increased metabolism of and results in decreased activity of Estrogens, Catechol (PMID 18566989)

Effects on cell and tissue processes:
- [Piperonyl Butoxide results in decreased estrogen metabolic process] which results in decreased abundance of Estrogens, Catechol, in Corpus Striatum (PMID 2986765)
- [Piperonyl Butoxide results in decreased estrogen metabolic process] which results in decreased abundance of Estrogens, Catechol, in Hypothalamus (PMID 2986765)
